EC 1.1.1.265: 3-methylbutanal reductase

Reaction catalysed:
- 3-methylbutan-1-ol + NADP(+) = 3-methylbutanal + NADPH + H(+)
- 3-methylbutan-1-ol + NAD(+) = 3-methylbutanal + NADH + H(+)
Comments:
- The enzyme purified from Saccharomyces cerevisiae catalyzes the reduction of a number of straight-chain and branched aldehydes, as well as some aromatic aldehydes.
Class: Oxidoreductases (EC 1.-.-.-) > Acting on the CH-OH group of donors (EC 1.1.-.-) > With NAD(+) or NADP(+) as acceptor (EC 1.1.1.-)
Rhea reactions: 3-methylbutan-1-ol + NADP(+) = 3-methylbutanal + NADPH + H(+) (RHEA:18525); 3-methylbutan-1-ol + NAD(+) = 3-methylbutanal + NADH + H(+) (RHEA:18529)

Swiss-Prot proteins (1 in 1 organisms):
- Saccharomyces cerevisiae (strain ATCC 204508 / S288c) (Baker's yeast): GRE2 (Q12068)
